sodium arsenite (part 58 of 66)
Homo sapiens, Comparative Toxicogenomics Database, MeSH C017947

- [[sodium arsenite results in increased abundance of arsenite] inhibits the reaction [IL4 protein results in increased macrophage activation]] which results in decreased expression of PPARG protein, in THP-1 Cells (PMID 35777529)
- [[sodium arsenite results in increased abundance of arsenite] inhibits the reaction [IL4 protein results in increased macrophage activation]] which results in increased expression of ARG1 mRNA, in THP-1 Cells (PMID 35777529)
- [[sodium arsenite results in increased abundance of arsenite] inhibits the reaction [IL4 protein results in increased macrophage activation]] which results in increased expression of ARG1 protein, in THP-1 Cells (PMID 35777529)
- [[sodium arsenite results in increased abundance of arsenite] inhibits the reaction [IL4 protein results in increased macrophage activation]] which results in increased expression of NOS2 mRNA, in THP-1 Cells (PMID 35777529)
- [[sodium arsenite results in increased abundance of arsenite] inhibits the reaction [IL4 protein results in increased macrophage activation]] which results in increased expression of NOS2 protein, in THP-1 Cells (PMID 35777529)
- [[sodium arsenite results in increased abundance of arsenite] inhibits the reaction [IL4 protein results in increased macrophage activation]] which results in increased secretion of IL10 protein, in THP-1 Cells (PMID 35777529)
- [[sodium arsenite results in increased abundance of arsenite] inhibits the reaction [IL4 protein results in increased macrophage activation]] which results in increased secretion of VEGFA protein, in THP-1 Cells (PMID 35777529)
- [sodium arsenite results in increased abundance of Arsenic] inhibits the reaction [[[Deoxyglucose results in increased abundance of Glucose] which affects maintenance of protein location in plasma membrane] which results in increased import of SLC2A1 protein], in Lymphocytes, Cells, Cultured, Cell Membrane (PMID 31398423)
- sodium arsenite affects mannosylation, in Skin, Cell Line, Tumor (PMID 3667605)
- Tunicamycin inhibits the reaction [sodium arsenite affects mannosylation], in Skin, Cell Line, Tumor (PMID 3667605)
- sodium arsenite inhibits the reaction [EDN1 protein results in increased melanin biosynthetic process], in Melanocytes, Cells, Cultured (PMID 28470405)
- sodium arsenite results in decreased melanin biosynthetic process, in Melanocytes, Cells, Cultured (PMID 28470405)
- [sodium arsenite affects regulation of mitochondrial membrane potential] which results in increased membrane depolarization, in Lung, Cell Line, Tumor, Mitochondria (PMID 36958258)
- [sodium arsenite results in decreased regulation of mitochondrial membrane potential] which results in increased membrane depolarization, in Lung, Cell Line, Tumor, Mitochondria (PMID 34861471)
- sodium arsenite results in increased membrane depolarization, in Lung, Cell Line, Tumor, Mitochondria (PMID 34861471, 36958258)
- sodium arsenite affects membrane lipid catabolic process, in Embryonic Structures, Lung, Fibroblasts, Cell Line (PMID 17479414)
- sodium arsenite results in decreased methionine biosynthetic process, in Keratinocytes, Cell Line (PMID 29207610)
- BIX 01294 inhibits the reaction [sodium arsenite results in increased methylated histone binding], in HaCaT Cells (PMID 33378118)
- EHMT2 protein inhibits the reaction [sodium arsenite results in increased methylated histone binding], in HaCaT Cells (PMID 33378118)
- Ginkgo biloba extract inhibits the reaction [sodium arsenite results in increased methylated histone binding], in HaCaT Cells (PMID 33378118)
- sodium arsenite results in increased methylated histone binding, in HaCaT Cells (PMID 33378118)
- sodium arsenite results in decreased methylation, in HEK293 Cells (PMID 37805018)
- [Benzo(a)pyrene co-treated with Cadmium Chloride co-treated with sodium arsenite] results in increased micronucleus organization, in Hep G2 Cells (PMID 29502740)
- [Benzo(a)pyrene co-treated with lead acetate co-treated with sodium arsenite] results in increased micronucleus organization, in Hep G2 Cells (PMID 29502740)
- [Benzo(a)pyrene co-treated with sodium arsenite] results in increased micronucleus organization, in Hep G2 Cells (PMID 29502740)
- [Cadmium Chloride co-treated with sodium arsenite] results in increased micronucleus organization, in Hep G2 Cells (PMID 29502740)
- [lead acetate co-treated with sodium arsenite] results in increased micronucleus organization, in Hep G2 Cells (PMID 29502740)
- SFPQ protein affects the reaction [sodium arsenite results in increased micronucleus organization], in Hepatocytes, Cell Line (PMID 32066060)
- sodium arsenite results in increased micronucleus organization, in Hep G2 Cells (PMID 29502740)
- sodium arsenite results in increased micronucleus organization, in Hepatocytes, Cell Line (PMID 32066060)
- 2-aminoethoxydiphenyl borate affects the reaction [[sodium arsenite results in increased abundance of arsenite] which affects mitochondrial calcium ion homeostasis], in U937 Cells, Mitochondria (PMID 34453993)
- Ru 360 affects the reaction [[sodium arsenite results in increased abundance of arsenite] which affects mitochondrial calcium ion homeostasis], in U937 Cells, Mitochondria (PMID 34453993)
- Ryanodine affects the reaction [[sodium arsenite results in increased abundance of arsenite] which affects mitochondrial calcium ion homeostasis], in U937 Cells, Mitochondria (PMID 34453993)
- [sodium arsenite results in increased abundance of arsenite] which affects mitochondrial calcium ion homeostasis, in U937 Cells, Mitochondria (PMID 34453993)
- [[Cadmium Chloride results in increased abundance of Cadmium] co-treated with [Mercuric Chloride results in increased abundance of Mercury]] promotes the reaction [[sodium arsenite results in increased abundance of Arsenic] which results in increased mitochondrial depolarization], in Hep G2 Cells (PMID 33497711)
- [[Cadmium Chloride results in increased abundance of Cadmium] co-treated with [sodium arsenite results in increased abundance of Arsenic]] promotes the reaction [[Mercuric Chloride results in increased abundance of Mercury] which results in increased mitochondrial depolarization], in Hep G2 Cells (PMID 33497711)
- pterostilbene inhibits the reaction [sodium arsenite results in increased mitochondrial depolarization], in HaCaT Cells, Mitochondria (PMID 31139082)
- [[sodium arsenite results in increased abundance of Arsenic] co-treated with [Mercuric Chloride results in increased abundance of Mercury]] promotes the reaction [[Cadmium Chloride results in increased abundance of Cadmium] which results in increased mitochondrial depolarization], in Hep G2 Cells (PMID 33497711)
- [sodium arsenite results in increased abundance of Arsenic] which results in increased mitochondrial depolarization, in Hep G2 Cells, Mitochondria (PMID 33497711)
- sodium arsenite results in increased mitochondrial depolarization, in Bronchi, Epithelial Cells, Cell Line, Mitochondria (PMID 31170415, 34798143)
- sodium arsenite results in increased mitochondrial depolarization, in HaCaT Cells, Mitochondria (PMID 31139082)
- sodium arsenite results in increased mitochondrial depolarization, in A549 Cells, Mitochondria (PMID 34798143)
- sodium arsenite results in decreased mitochondrial genome maintenance, in Prostate, Epithelial Cells, Cell Line, Transformed (PMID 27908234)
- ferrostatin-1 affects the reaction [[sodium arsenite results in increased abundance of Arsenic] which affects mitochondrion organization], in Kidney, Cell Line, Transformed, Mitochondria (PMID 37879473)
- ferrostatin-1 inhibits the reaction [sodium arsenite results in decreased mitochondrion organization], in Fetus, Hepatocytes, Cell Line, Mitochondria (PMID 32593899)
- salvianolic acid A affects the reaction [[sodium arsenite results in increased abundance of Arsenic] which affects mitochondrion organization], in Kidney, Cell Line, Transformed, Mitochondria (PMID 37879473)
- sodium arsenite results in decreased mitochondrion organization, in Fetus, Hepatocytes, Cell Line, Mitochondria (PMID 32593899)
- sodium arsenite results in decreased mitochondrion organization, in HeLa Cells, Mitochondria (PMID 35298964)
- sodium arsenite results in decreased mitochondrion organization, in Neural Stem Cells, Mitochondria (PMID 38228842)
- [sodium arsenite results in increased abundance of Arsenic] which affects mitochondrion organization, in Kidney, Cell Line, Transformed, Mitochondria (PMID 37879473)
- fisetin affects the reaction [sodium arsenite affects mitotic cell cycle], in Keratinocytes, Cell Line, Transformed (PMID 29049844)
- Lapatinib inhibits the reaction [[sodium arsenite affects mitotic cell cycle] which results in increased mitotic S phase], in Urothelium, Cell Line, Transformed (PMID 32890875)
- Silybin affects the reaction [sodium arsenite affects mitotic cell cycle], in Keratinocytes, Cell Line, Transformed (PMID 29049844)
- sodium arsenite affects mitotic cell cycle, in Keratinocytes, Cell Line, Transformed (PMID 29049844)
- sodium arsenite affects mitotic cell cycle, in Urothelium, Cell Line, Transformed (PMID 32890875)
- [sodium arsenite affects mitotic cell cycle] which results in increased mitotic S phase, in Urothelium, Cell Line, Transformed (PMID 32890875)
- [sodium arsenite co-treated with Tamoxifen] affects mitotic cell cycle, in MCF-7 Cells (PMID 30664189)
- sodium arsenite inhibits the reaction [Estradiol results in increased mitotic cell cycle], in MCF-7 Cells (PMID 28880708)
- [BRCA1 protein results in increased susceptibility to sodium arsenite] which affects mitotic cell cycle process, in Ovary, Cell Line, Tumor (PMID 37762697)
- [[BRCA1 protein results in increased susceptibility to sodium arsenite] which affects mitotic cell cycle process] which results in decreased mitotic S phase, in Ovary, Cell Line, Tumor (PMID 37762697)
- sodium arsenite affects mitotic cell cycle process, in Hep G2 Cells (PMID 29502740, 37894918)
- sodium arsenite affects mitotic cell cycle process, in Lymphocytes, Cell Line, Tumor (PMID 28586017)
- [sodium arsenite affects mitotic cell cycle process] which results in decreased mitotic G1 phase, in Hep G2 Cells (PMID 37894918)
- [sodium arsenite co-treated with Benzo(a)pyrene] affects mitotic cell cycle process, in Hep G2 Cells (PMID 29502740)
- [sodium arsenite co-treated with Benzo(a)pyrene co-treated with Cadmium Chloride] affects mitotic cell cycle process, in Hep G2 Cells (PMID 29502740)
- [sodium arsenite co-treated with Benzo(a)pyrene co-treated with lead acetate] affects mitotic cell cycle process, in Hep G2 Cells (PMID 29502740)
- [sodium arsenite co-treated with Cadmium Chloride] affects mitotic cell cycle process, in Hep G2 Cells (PMID 29502740)
- [sodium arsenite co-treated with Cadmium Chloride co-treated with lead acetate] affects mitotic cell cycle process, in Hep G2 Cells (PMID 29502740)
- [sodium arsenite co-treated with lead acetate] affects mitotic cell cycle process, in Hep G2 Cells (PMID 29502740)
- [sodium arsenite results in increased abundance of Arsenic] which affects mitotic cell cycle process, in HaCaT Cells (PMID 36162444)
- [sodium arsenite results in increased abundance of Arsenic] which affects mitotic cell cycle process, in Keratinocytes, Cell Line, Transformed (PMID 36162444)
- NFE2L2 protein affects the reaction [[sodium arsenite affects regulation of mitotic cell cycle] which results in decreased mitotic G1 phase], in Bronchi, Epithelial Cells, Cell Line, Transformed (PMID 33261869)
- NQO1 protein affects the reaction [[sodium arsenite affects regulation of mitotic cell cycle] which results in decreased mitotic G1 phase], in Bronchi, Epithelial Cells, Cell Line, Transformed (PMID 33261869)
- [sodium arsenite affects regulation of mitotic cell cycle] which results in decreased mitotic G1 phase, in Bronchi, Epithelial Cells, Cell Line, Transformed (PMID 33261869)
- sodium arsenite affects mitotic sister chromatid separation, in HCT116 Cells (PMID 16338954)
- NFE2L2 protein affects the reaction [[sodium arsenite affects regulation of mitotic cell cycle] which results in increased mitotic S phase], in Bronchi, Epithelial Cells, Cell Line, Transformed (PMID 33261869)
- NQO1 protein affects the reaction [[sodium arsenite affects regulation of mitotic cell cycle] which results in increased mitotic S phase], in Bronchi, Epithelial Cells, Cell Line, Transformed (PMID 33261869)
- [sodium arsenite affects regulation of mitotic cell cycle phase transition] which results in increased mitotic S phase, in Kidney Cortex, Kidney Tubules, Proximal, Epithelial Cells, Cell Line (PMID 31120745)
- [sodium arsenite affects regulation of mitotic cell cycle] which results in increased mitotic S phase, in Bronchi, Epithelial Cells, Cell Line, Transformed (PMID 33261869)
- sodium arsenite results in increased mitotic S phase, in Kidney Tubules, Proximal, Cell Line (PMID 30191986)
- Acetylcysteine inhibits the reaction [sodium arsenite results in increased molecular condensate scaffold activity], in HaCaT Cells (PMID 39490166)
- sodium arsenite results in increased molecular condensate scaffold activity, in HaCaT Cells (PMID 39490166)
- [sodium arsenite results in increased molecular condensate scaffold activity] promotes the reaction [EIF2AK1 results in decreased expression of PTEN protein], in HaCaT Cells (PMID 39490166)
- [sodium arsenite results in increased positive regulation of reactive oxygen species biosynthetic process] promotes the reaction [YTHDF2 results in increased molecular condensate scaffold activity], in HaCaT Cells (PMID 39490166)
- [[sodium arsenite results in increased positive regulation of reactive oxygen species biosynthetic process] promotes the reaction [YTHDF2 results in increased molecular condensate scaffold activity]] which results in increased protein kinase B signaling, in HaCaT Cells (PMID 39490166)
- [sodium arsenite results in increased positive regulation of reactive oxygen species biosynthetic process] which results in increased molecular condensate scaffold activity, in HaCaT Cells (PMID 39490166)
- YTHDF2 promotes the reaction [sodium arsenite results in increased molecular condensate scaffold activity], in HaCaT Cells (PMID 39490166)
- [YTHDF2 promotes the reaction [sodium arsenite results in increased molecular condensate scaffold activity]] which results in decreased expression of PTEN protein, in HaCaT Cells (PMID 39490166)
- [[YTHDF2 promotes the reaction [sodium arsenite results in increased molecular condensate scaffold activity]] which results in decreased expression of PTEN protein] which results in increased protein kinase B signaling, in HaCaT Cells (PMID 39490166)
- [[YTHDF2 promotes the reaction [sodium arsenite results in increased molecular condensate scaffold activity]] which results in decreased expression of PTEN] which results in increased positive regulation of protein kinase B signaling, in HaCaT Cells (PMID 39490166)
- [YTHDF2 promotes the reaction [sodium arsenite results in increased molecular condensate scaffold activity]] which results in increased positive regulation of protein kinase B signaling, in HaCaT Cells (PMID 39490166)
- Enalapril inhibits the reaction [sodium arsenite results in increased monocyte activation], in Human Umbilical Vein Endothelial Cells, Monocytes (PMID 28973481)
- ERN1 affects the reaction [sodium arsenite results in increased monocyte activation], in Human Umbilical Vein Endothelial Cells, Monocytes (PMID 28973481)
- HIF1A affects the reaction [sodium arsenite results in increased monocyte activation], in Human Umbilical Vein Endothelial Cells, Monocytes (PMID 28973481)
- sodium arsenite results in increased monocyte activation, in Human Umbilical Vein Endothelial Cells, Monocytes (PMID 28973481)
- Valsartan inhibits the reaction [sodium arsenite results in increased monocyte activation], in Human Umbilical Vein Endothelial Cells, Monocytes (PMID 28973481)
- XBP1 affects the reaction [sodium arsenite results in increased monocyte activation], in Human Umbilical Vein Endothelial Cells, Monocytes (PMID 28973481)
- protocatechualdehyde inhibits the reaction [sodium arsenite results in decreased monodehydroascorbate reductase (NADH) activity], in Erythrocytes, Cell Membrane (PMID 29732668)
- protocatechualdehyde inhibits the reaction [[sodium arsenite results in decreased monodehydroascorbate reductase (NADH) activity] which results in increased negative regulation of NAD(P)H oxidase activity], in Erythrocytes, Cell Membrane (PMID 29732668)
- sodium arsenite results in decreased monodehydroascorbate reductase (NADH) activity, in Erythrocytes, Cell Membrane (PMID 29732668)
- [sodium arsenite results in decreased monodehydroascorbate reductase (NADH) activity] which results in increased negative regulation of NAD(P)H oxidase activity, in Erythrocytes, Cell Membrane (PMID 29732668)
- [sodium arsenite results in increased abundance of arsenite] promotes the reaction [AGO2 protein results in increased mRNA 3'-UTR binding], in HEK293 Cells (PMID 23824327)
- DDX3X protein mutant form inhibits the reaction [[[sodium arsenite affects the activity of DDX3X protein] which affects regulation of mRNA binding] which results in decreased mRNA 5'-UTR binding], in HEK293 Cells (PMID 27058758)
- [[sodium arsenite affects the activity of DDX3X protein] which affects regulation of mRNA binding] which results in decreased mRNA 5'-UTR binding, in HEK293 Cells (PMID 27058758)
- [sodium arsenite results in increased abundance of arsenite] affects the reaction [AGO2 protein results in increased mRNA 5'-UTR binding], in HEK293 Cells (PMID 23824327)
- DDX3X protein mutant form inhibits the reaction [[[sodium arsenite affects the activity of DDX3X protein] which affects regulation of mRNA binding] which results in increased mRNA CDS binding], in HEK293 Cells (PMID 27058758)
- [[sodium arsenite affects the activity of DDX3X protein] which affects regulation of mRNA binding] which results in increased mRNA CDS binding, in HEK293 Cells (PMID 27058758)
- METTL3 protein promotes the reaction [[sodium arsenite co-treated with Benzo(a)pyrene] results in increased mRNA methylation], in Lung, Bronchi, Epithelial Cells, Cell Line (PMID 37972769)
- [sodium arsenite co-treated with Benzo(a)pyrene] results in increased mRNA methylation, in Lung, Bronchi, Epithelial Cells, Cell Line (PMID 37972769)
- sodium arsenite results in decreased NAD biosynthetic process, in Keratinocytes, Cell Line (PMID 29207610)
- sodium arsenite affects NAD metabolic process, in Hep G2 Cells (PMID 38734222)
- [sodium arsenite affects NAD metabolic process] which results in increased abundance of NAD, in Hep G2 Cells (PMID 38734222)
- sodium arsenite affects NADP metabolic process, in Keratinocytes, Cell Line (PMID 29207610)
- sodium arsenite affects NADP metabolic process, in Hep G2 Cells (PMID 38734222)
- [sodium arsenite affects NADP metabolic process] which results in increased abundance of NADP, in Hep G2 Cells (PMID 38734222)
- [sodium arsenite results in increased abundance of arsenite] inhibits the reaction [IL2 protein results in increased natural killer cell activation], in Killer Cells, Natural, Cell Line (PMID 33301752)
- [sodium arsenite results in increased abundance of arsenite] inhibits the reaction [[IL2 protein results in increased natural killer cell activation] which results in decreased expression of KIR2DL2 mRNA], in Killer Cells, Natural, Cell Line (PMID 33301752)
- [sodium arsenite results in increased abundance of arsenite] inhibits the reaction [[IL2 protein results in increased natural killer cell activation] which results in decreased expression of KIR2DL3 mRNA], in Killer Cells, Natural, Cell Line (PMID 33301752)
- [sodium arsenite results in increased abundance of arsenite] inhibits the reaction [[IL2 protein results in increased natural killer cell activation] which results in decreased expression of KIR2DL3 protein], in Killer Cells, Natural, Cell Line (PMID 33301752)
- [sodium arsenite results in increased abundance of arsenite] inhibits the reaction [[IL2 protein results in increased natural killer cell activation] which results in increased expression of GZMB mRNA], in Killer Cells, Natural, Cell Line (PMID 33301752)
- [sodium arsenite results in increased abundance of arsenite] inhibits the reaction [[IL2 protein results in increased natural killer cell activation] which results in increased secretion of LTA protein], in Killer Cells, Natural, Cell Line (PMID 33301752)
- 3-aminobenzamide inhibits the reaction [sodium arsenite results in increased necroptotic process], in Lung, Cell Line, Tumor (PMID 36958258)
- Niacinamide inhibits the reaction [sodium arsenite results in increased necroptotic process], in Lung, Cell Line, Tumor (PMID 36958258)
- sodium arsenite results in increased necroptotic process, in Lung, Cell Line, Tumor (PMID 36958258)
- [BRCA1 protein results in increased susceptibility to sodium arsenite] which results in increased necrotic cell death, in Ovary, Cell Line, Tumor (PMID 37762697)
- pterostilbene inhibits the reaction [sodium arsenite results in increased necrotic cell death], in HaCaT Cells (PMID 31139082)
- [sodium arsenite co-treated with tetrandrine] results in increased necrotic cell death, in Breast, Cell Line, Tumor (PMID 30123091)
- sodium arsenite results in increased necrotic cell death, in HaCaT Cells (PMID 31139082)
- sodium arsenite results in increased necrotic cell death, in Ovary, Cell Line, Tumor (PMID 37762697)
- sodium arsenite results in increased negative regulation of action potential, in Induced Pluripotent Stem Cells, Cell Line, Embryoid Bodies (PMID 39842615)
- sodium arsenite results in increased negative regulation of apoptotic process, in HaCaT Cells (PMID 39675544)
- YTHDF2 protein promotes the reaction [sodium arsenite results in increased negative regulation of apoptotic process], in HaCaT Cells (PMID 39675544)
- sodium arsenite results in increased negative regulation of carbohydrate metabolic process, in Adipose Tissue, Mesenchymal Stem Cells, Cell Line (PMID 37956786)
- sodium arsenite affects negative regulation of cell differentiation, in Epidermis, Keratinocytes, Cells, Cultured (PMID 16054901)
- AS3MT protein promotes the reaction [sodium arsenite results in increased negative regulation of cell migration], in Extravillous Trophoblasts (PMID 37682722)
- CCN1 protein promotes the reaction [sodium arsenite results in increased negative regulation of cell migration], in Extravillous Trophoblasts (PMID 37682722)
- S-Adenosylmethionine inhibits the reaction [sodium arsenite results in increased negative regulation of cell migration], in Extravillous Trophoblasts (PMID 37682722)
- sodium arsenite results in increased negative regulation of cell migration, in Extravillous Trophoblasts (PMID 37682722)
- sodium arsenite results in increased negative regulation of cell migration, in Skin, Dermis, Fibroblasts (PMID 38396835)
- Acetylcysteine inhibits the reaction [sodium arsenite results in increased negative regulation of cell population proliferation], in THP-1 Cells, Macrophages (PMID 31150806)
- Ascorbic Acid inhibits the reaction [sodium arsenite results in increased negative regulation of cell population proliferation], in Bronchi, Epithelial Cells, Cell Line, Transformed (PMID 33388378)
- Ascorbic Acid inhibits the reaction [sodium arsenite results in increased negative regulation of cell population proliferation], in U937 Cells (PMID 25809564)
- Chalcone analog inhibits the reaction [sodium arsenite results in increased negative regulation of cell population proliferation], in Bronchi, Epithelial Cells, Cell Line, Transformed (PMID 31299238)
- Cyclosporine inhibits the reaction [sodium arsenite results in increased negative regulation of cell population proliferation], in U937 Cells (PMID 25809564)
- Dehydroascorbic Acid inhibits the reaction [Ascorbic Acid inhibits the reaction [sodium arsenite results in increased negative regulation of cell population proliferation]], in U937 Cells (PMID 25809564)
- delphinidin promotes the reaction [sodium arsenite results in increased negative regulation of cell population proliferation], in Myeloid Progenitor Cells, Cell Line, Tumor (PMID 25954945)
- epigallocatechin gallate inhibits the reaction [sodium arsenite results in increased negative regulation of cell population proliferation], in Kidney, Cell Line, Tumor (PMID 38146662)
- F2RL2 protein inhibits the reaction [sodium arsenite results in increased negative regulation of cell population proliferation], in Embryo, Mammalian, Brain, Neural Stem Cells, Cell Line (PMID 37939567)
- HIF1A protein inhibits the reaction [[Oxygen deficiency co-treated with sodium arsenite] results in increased negative regulation of cell population proliferation], in Liver, Hepatocytes, Cell Line, Tumor (PMID 27286880)
- HSF1 protein inhibits the reaction [sodium arsenite results in increased negative regulation of cell population proliferation], in HEK293 Cells (PMID 24689980)
- NFE2L2 protein inhibits the reaction [[Oxygen deficiency co-treated with sodium arsenite] results in increased negative regulation of cell population proliferation], in Liver, Hepatocytes, Cell Line, Tumor (PMID 27286880)
- [Oxygen deficiency co-treated with sodium arsenite] results in increased negative regulation of cell population proliferation, in Liver, Hepatocytes, Cell Line, Tumor (PMID 27286880)
- PANX2 protein promotes the reaction [sodium arsenite results in increased negative regulation of cell population proliferation], in Embryo, Mammalian, Brain, Neural Stem Cells, Cell Line (PMID 37939567)
- sodium arsenite affects negative regulation of cell population proliferation, in T-Lymphocytes, Cells, Cultured (PMID 12757736)
- sodium arsenite affects negative regulation of cell population proliferation, in Embryonic Structures, Lung, Fibroblasts, Cell Line (PMID 17479414)
- sodium arsenite affects negative regulation of cell population proliferation, in CD4-Positive T-Lymphocytes, Cells, Cultured (PMID 16275621)
- sodium arsenite affects negative regulation of cell population proliferation, in CD8-Positive T-Lymphocytes, Cells, Cultured (PMID 16275621)
- sodium arsenite affects negative regulation of cell population proliferation, in HCT116 Cells (PMID 16338954)
- sodium arsenite promotes the reaction [delphinidin results in increased negative regulation of cell population proliferation], in Myeloid Progenitor Cells, Cell Line, Tumor (PMID 25954945)
- sodium arsenite promotes the reaction [Etoposide results in increased negative regulation of cell population proliferation], in Jurkat Cells (PMID 32866568)
- sodium arsenite promotes the reaction [Etoposide results in increased negative regulation of cell population proliferation], in THP-1 Cells (PMID 32866568)
- sodium arsenite promotes the reaction [Mitomycin results in increased negative regulation of cell population proliferation], in HEK293 Cells (PMID 28535027)
- sodium arsenite promotes the reaction [Trioxsalen results in increased negative regulation of cell population proliferation], in HEK293 Cells (PMID 28535027)
- [sodium arsenite results in decreased expression of and results in decreased secretion of IL2 protein] which affects negative regulation of cell population proliferation, in T-Lymphocytes, Cells, Cultured (PMID 12757736)
- [sodium arsenite results in decreased expression of BIRC5] which affects negative regulation of cell population proliferation, in Cell Line, Tumor (PMID 16497974)
- sodium arsenite results in increased negative regulation of cell population proliferation, in THP-1 Cells, Macrophages (PMID 31150806)
- sodium arsenite results in increased negative regulation of cell population proliferation, in Bronchi, Epithelial Cells, Cell Line, Transformed (PMID 31299238, 33388378, 36399430)
- sodium arsenite results in increased negative regulation of cell population proliferation, in Lung, Epithelial Cells, Cell Line (PMID 32599262)
- sodium arsenite results in increased negative regulation of cell population proliferation, in Jurkat Cells (PMID 32866568)
- sodium arsenite results in increased negative regulation of cell population proliferation, in Liver, Hepatocytes, Cell Line (PMID 32301004)
- sodium arsenite results in increased negative regulation of cell population proliferation, in A549 Cells (PMID 30460075, 36399430)
- sodium arsenite results in increased negative regulation of cell population proliferation, in Mammary Glands, Human, Cell Line, Tumor (PMID 30460075)
- sodium arsenite results in increased negative regulation of cell population proliferation, in Neuroglia, Cell Line, Tumor (PMID 30460075)
- sodium arsenite results in increased negative regulation of cell population proliferation, in Urinary Bladder, Epithelial Cells, Cell Line (PMID 30090515)
- sodium arsenite results in increased negative regulation of cell population proliferation, in Myeloid Progenitor Cells, Cell Line, Tumor (PMID 25954945)
- sodium arsenite results in increased negative regulation of cell population proliferation, in U937 Cells (PMID 25809564)
- sodium arsenite results in increased negative regulation of cell population proliferation, in Hep G2 Cells (PMID 25194983)
- sodium arsenite results in increased negative regulation of cell population proliferation, in HEK293 Cells (PMID 24689980)
- sodium arsenite results in increased negative regulation of cell population proliferation, in Kidney, Cell Line, Tumor (PMID 38146662)
- sodium arsenite results in increased negative regulation of cell population proliferation, in Embryo, Mammalian, Brain, Neural Stem Cells, Cell Line (PMID 37939567)
- [SORBS3 protein affects the susceptibility to sodium arsenite] which results in increased negative regulation of cell population proliferation, in HeLa Cells (PMID 25237887)
